Abca3: innate immunity interactions
Curated in InnateDB. Organism: Mus musculus.

Nfatc3 transcriptionally up-regulates Abca3 (transcriptional regulation; Abca3 DNA). chromatin immunoprecipitation assay, epithelial cell of lung, lung, PMID 16998587